# Prussian blue Drug Metabolism (SMP0130581, PW132249)

Organism: Homo sapiens
Category: Metabolite Pathway / Metabolic

## Summary
Prussian blue is a drug that is not metabolized by the human body as determined by current research and biotransformer analysis. Prussian blue passes through the liver and is then excreted from the body mainly through the kidney.

## Proteins
Solute carrier organic anion transporter family member 1B1 (SLCO1B1, Q9Y6L6)

## Compounds and other labels in the diagram
Liver

## References
PMID 29126136, PMID 10358072, PMID 10601278, PMID 10644574